THRSP (Homo sapiens): relations recorded in Comparative Toxicogenomics Database
This database curates links between chemicals and genes. Its gene-to-gene pairs are inferred by rule, often only because both genes are linked to the same chemical, so the cited papers may not show a direct effect.

THRSP has its expression controlled by INS [PMID 28628672]; PIK3CA [PMID 20453058].
THRSP is affected by 17beta-estradiol [PMID 19484750, 20106945]; 2,3,7,8-tetrachlorodibenzodioxine [PMID 15644576, 19770486, 20106945, 21724226, 21889950, 21998131 and 2 more]; 3,3',5-triiodo-L-thyronine [PMID 10357836, 15953391, 28478156, 34571837]; 3-isobutyl-1-methyl-7H-xanthine [PMID 28628672]; 4,4'-sulfonyldiphenol [PMID 27685785, 34186270]; Bardoxolone methyl [PMID 20372807]; Bisphenol B [PMID 34186270]; Copper [PMID 20931265]; Lasiocarpine [PMID 32234424, 35690182]; Mitotane [PMID 31312845]; N,N-diethyl-m-toluamide [PMID 27091632]; N-Nitrosopyrrolidine [PMID 32234424, 35690182]; O-methyleugenol [PMID 32234424, 35690182]; Rosiglitazone [PMID 25572481]; aflatoxin B1 [PMID 19770486, 20106945, 27153756, 32234424, 35690182]; benzo[a]pyrene [PMID 19770486, 20106945, 22228805, 22316170, 27901495, 32234424 and 1 more]; bezafibrate [PMID 24534255]; bisphenol A [PMID 25181051, 33670352, 34186270]; bisphenol F [PMID 34186270]; clemizole [PMID 31312845]; clopidogrel [PMID 31312845]; clothianidin [PMID 35690182]; copper(II) sulfate [PMID 19549813]; cyclosporin A [PMID 19770486, 20106945, 27989131]; dexamethasone [PMID 28628672].
THRSP is affected by fenofibrate [PMID 24534255, 25572481]; fipronil [PMID 27091632]; indometacin [PMID 28628672]; methapyrilene [PMID 22484513, 28935588, 30467583, 35690182]; nickel atom [PMID 24768652, 25583101]; oleic acid [PMID 24534255]; paracetamol [PMID 17522070, 17585979, 21420995, 26690555, 29067470]; perfluorononanoic acid [PMID 32588087]; perfluorooctane-1-sulfonic acid [PMID 32588087, 36864359]; perfluorooctanoic acid [PMID 17681415, 32588087, 35690182, 36326898, 36864359]; pirinixic acid [PMID 18445702, 35690182]; propanal [PMID 26079696]; sodium arsenite [PMID 29301061]; sulconazole [PMID 31312845]; thiosemicarbazone [PMID 20931265]; triclosan [PMID 29596926, 30510588]; troglitazone [PMID 25572481]; valproic acid [PMID 29154799].